MAP2K6 (HGNC:6846)
GO-CAM causal activity model. Organism: Homo sapiens.
Gene products: MAP2K6

Other statements:
- MAP2K6 (located in cytosol) [direct assay: PMID 9768359]